EC 3.4.22.61: caspase-8 (BRENDA) (part 2 of 9)
Reaction: strict requirement for Asp at position P1 and has a preferred cleavage sequence of (Leu/Asp/Val)-Glu-Thr-Asp-/-(Gly/Ser/Ala)

Protein (continued):
- Casp8 (O89110); Mus musculus, Mus musculus 129/SvJ [Sakamaki 1998, Helfer 2006, Dohrman 2005, Beisner 2005, Yu 2004, Papandile 2004, Cuda 2014]
- Casp8 (O89110) (viral FLIP transgenic mice); Mus musculus [Silva 2005]
- CASP8 (Q14790); Homo sapiens [Boldin 1996, Fernandes-Alnemri 1996, Himeji 2002, Ng 1997, Blanchard 1999, Blanchard 2000, Watt 1999, Breckenridge 2002, Boatright 2004, Benoit 2004, Afshar 2006, Bidere 2006, Su 2006, Jenkins 2004, Liedtke 2006, Takahashi 2006, Fischer 2006, Kanehara 2005, Bidle 2010, Guicciardi 2011, Oral 2012, Ahmad 2014, Shen 2015, Park 2019, Horn 2017]
- CASP8 (Q14790); further papers [Saavedra 2019, Carrillo 2016, Wei 2015, Huang 2016]
- CASP8 (Q14790) (recombinant enzyme expressed in Escherichia coli); Homo sapiens [Muzio 1997]
- CASP8 (Q56VC3); Sus scrofa [Angelis 2015]
- Casp8 (Q9JHX4) (adult male Sprague-Dawley rat); Rattus norvegicus [Zhu 2006]
- Casp8 (Q9JHX4) (isoform CRA_a); Rattus norvegicus [Bai 2010a]

Natural substrates and products:
- Arg-Gly-Asp-Ser directly and specifically binds pro-caspase-8; Homo sapiens [Aguzzi 2010]
- CD95 and TNFR-1 death receptors initiate apoptosis by recruiting FLICE/MACH, which represents the apical triggering member of the protease death cascade and a target for the cell death inhibitor CrmA; Homo sapiens [Muzio 1997]
- CD95L initiates a rapid caspase 8-dependent endosomal acidification, which triggers ceramide-dependent ROS formation as an upstream event of trafficking of intracellularly stored CD95 to the plasma membrane. A rapid caspase 8 activation in response to CD95L signals to intracellularly stored CD95, which becomes activated and targeted to the plasma membrane; Rattus norvegicus [Reinehr 2008]
- FADD-like interleukin-1beta-converting enzyme-inhibitory protein is an antagonist of caspases-8; Homo sapiens [Bijangi-Vishehsaraei 2010]
- FLICE binds to the death effector domain of FADD and upon overexpression induces apoptosis that is blocked by the ICE family inhibitors, CrmA and v-VAD-fmk; Homo sapiens [Muzio 1996]
- FLICE is the first in a cascade of ICE-like proteases activated by CD95. Active FLICE is released into the cytosol, where it can activate a cascade of ICE-like proteases; Mus musculus, Homo sapiens [Medema 1997]
- Fas ligand, a type II transmembrane protein expressed on the surface of cells, induces apoptotic cell death by binding to its receptor Fas, resulting in recruitment of the Fas-associated death domain protein and caspase 8 zymogens to the receptor and the formation of the death-inducing signalling complex, after which the caspases cascade can be activated. Defects in the Fas/FasL apoptotic signalling pathway provide a survival advantage to cancer cells and may be implicated in tumorigenesis; Homo sapiens [Bonofiglio 2009]
- Fas-associated death domain-like IL-1beta-converting enzyme inhibitory protein, c-FLIP, can suppress Fas-mediated apoptosis by inhibition of caspase-8 activation. Caspase-8 is active via the death receptor-dependent pathway, or extrinsic pathway, complex formation and mechanism, overview; Homo sapiens [Garcia 2009]
- LRRK2-induced neuronal death is caspase-8-dependent. Fas death domain, FADD, recruits caspase-8 to LRRK2. FADD transduces death signals by binding to ligand-activated Fas via its DD and recruiting and activating caspase-8 via its death-effector domain, DED. The Parkinson disease protein leucine-rich repeat kinase 2 transduces death signals via Fas-associated protein with death domain and caspase-8 in a cellular model of neurodegeneration. In primary neuronal culture LRRK2-mediated neurodegeneration is prevented by the functional inhibition of FADD or depletion of caspase-8, two key elements of the extrinsic cell death pathway, overview; Homo sapiens [Ho 2009]
- MACH is the most upstream enzymatic component in the Fas/APO-1- and p55-R-induced cell death signaling cascade; Homo sapiens [Boldin 1996]
- TLR2- and caspase-8-mediated microglial apoptosis constitutes an autoregulatory mechanism that limits group B Streptococcus-induced overactivation of the innate immune system in the central nervous system; Mus musculus [Lehnardt 2007]
- The cysteine protease caspase-8 plays an essential role in apoptosis induced by death receptors, caspase-8 mediates mitochondrial release of pro-apoptotic proteins in a manner independent of its proteolytic activity in apoptosis induced by the protein synthesis inhibitor acetoxycycloheximide in human leukemia Jurkat cells. Bid is cleaved not by caspase-8 but by other caspases in Ac-CHX-treated cells and is not involved in mitochondrial release of proapoptotic proteins; Homo sapiens [Kadohara 2009]
- activation of caspase-8 by glycogen synthase kinase-3 inhibitors can overcome the striking resistance to tumor necrosis factor-related apoptosis-inducing ligand, TRAIL, diplayed by hepatocellular carcinoma cells in contrast to normal heptocytes, overview; Homo sapiens [Beurel 2009]
- apoptosis in ischemic hearts occurs through the receptor-mediated extrinsic caspase-8 apoptotic pathway as opposed to the mitochondrial caspase-3 pathway, overview; Mus musculus, Mus musculus C57BL6 [French 2009]
- caspase 8 activation induced by C5a leads to cell death if protein synthesis of antiapoptotic proteins are blocked; Homo sapiens [Albrecht 2009]
- caspase 8 is an initiator caspase that plays an important role in the Fas-Fas ligand pathway; Homo sapiens [Kamimatsuse 2009]
- caspase 8 may not only play a role in initiating proapoptotic cascades through activation of downstream caspases but also by amplifying the amount of activated CD95 receptors; Rattus norvegicus [Reinehr 2008]
- caspase family proteases are key proteins in apoptotic signaling pathways, which are activated in both the death receptor-mediated and the mitochondria-mediated apoptosis pathways; Homo sapiens [Chen 2009c]
- caspase-3 is an initiator caspase. Increased caspase-8 activation is involved in initiation of apoptosis, inhibition of caspase-8 impairs Leptospira interrogans-induced caspase-3 and -6 activation, as well as PARP and lamin A/C cleavage and apoptosis, overview. Leptospira interrogans-induced apoptosis in macrophages is mediated by caspase-3 and -6 activation through a FADD-caspase-8-dependent pathway, independently of mitochondrial cytochrome c-caspase-9-dependent signaling, regulation, overview; Homo sapiens [Jin 2009]
- caspase-3 is an initiator caspase. Increased caspase-8 activation is involved in initiation of apoptosis, inhibition of caspase-8 impairs Leptospira interrogans-induced caspase-3 and -6 activation, as well as PARP and lamin A/C cleavage and apoptosis, overview. Leptospira interrogans-induced apoptosis in macrophages is mediated by caspase-3 and -6 activation through a FADDcaspase-8-dependent pathway, independently of mitochondrial cytochrome ccaspase-9-dependent signaling, regulation, overview; Mus musculus [Jin 2009]
- caspase-4 activation requires the action of upstream initiator components such as caspase-8; Homo sapiens [Binet 2010]
- caspase-8 acts in apoptosis via the death receptor pathway; Mus musculus [Jen 2009]
- caspase-8 expression is reduced in B-cell chronic lymphocytic leukemia; Homo sapiens [Carlucci 2009]
- caspase-8 has a postnatal role in immune activation of native lymphocytes; Homo sapiens [Chun 2002]
- caspase-8 inhibits androgen receptor transcriptional activity by disrupting androgen receptor amino-terminal and carboxy-terminal interaction and inhibiting androgen induced androgen receptor nuclear localization; Homo sapiens [Qi 2007]
- caspase-8 is a executioner or downstream caspase. Apoptosis induced by PBOX-21/STI571 results in activation of caspase-8, cleavage of PARP and Bcl-2, upregulation of the pro-apoptotic protein Bim and a downregulation of Bcr-Abl, important role for caspase-8 in the apoptotic pathway, overview; Mus musculus [Calafat 2009]
- caspase-8 is a pro-apoptotic caspase, whose expression is increased in the orbito-frontal cortex 14 days after spared nerve injury of the sciatic nerve, prevented by ozone, regulation, overview; Mus musculus [Fuccio 2009]
- caspase-8 is activated by the death receptor pathway leading to apoptosis. Human herpesvirus HHV-6A-induced apoptosis is associated with activation of caspase-8, caspase-9, and caspase-3, suggesting the involvement of death receptor and mitochondrial signaling pathways, overview. HHV-6 differentially influences the functions of naive T cells and different subsets of memory CD4+ and CD8+ T cells, which in part may be due to differential susceptibility to HHV-6A-induced apoptosis, overview; Homo sapiens [Gupta 2009]
- caspase-8 is activated downstream of the death receptor signaling or via death receptor-independent pathway; Homo sapiens [Chen 2009d]
- caspase-8 is an initiator caspase. Procaspase-8 activation is essentially involved in apoptosis induced by selected nutritional free fatty acids, mechanisms, overview; Homo sapiens [Artwohl 2009]
- caspase-8 is an initiator enzyme in the Fas-mediated pathway of which the downstream executioner caspase-3 is a physiological target; Homo sapiens [Blanchard 2000]
- caspase-8 is dispensable for B-cell development, but its loss in B cells results in attenuated antibody production upon in vivo viral infection. Important role for caspase-8 in maintaining B-cell survival following stimulation of the Toll-like receptor (TLR)2, -3, and -4. In response to TLR4 stimulation, caspase-8 is recruited to a complex containing IKKalphabeta, and its loss results in delayed NFkappaB nuclear translocation and impaired NFkappaB transcriptional activity. Caspase-8 is required forTLRsignaling and in the regulation of NFkappaB function; Mus musculus [Lemmers 2007]
- caspase-8 is involved in activation of acid sphingomyelinase induced by TNF, but caspase-8 does not display firm association neither with caspase-7 nor with A-SMase, overview. Direct binding of caspase-8 to TNF-R1 on internalized receptosomes; Homo sapiens [Edelmann 2011]
- caspase-8 is involved in apoptosis in multiple myeloma and is the main initiator caspase in the tumor necrosis factor-related apoptosis-inducing pathway overview. c-FLIPL, is the main endogenous regulator of caspase-8 activation, increases with bortezomib treatment but the combination of Apo2L/TRAIL and bortezomib led to a decrease of both FLIP isoforms, regulation, overview; Homo sapiens [Balsas 2009]
- caspase-8 is involved in apoptosis, but does not require caspase recruitment domain, ARC, which prevents Bax translocation to the mitochondrium and thereby blocks the activation of the mitochondrial apoptotic death pathway in a t-Bid and caspase-8-independent manner, overview; Rattus norvegicus [An 2009]
- caspase-8 is involved in apoptosis, ischemia upregulates cytoplasmic adaptor protein Fas-associated Fas and Fas-associated death domain, FADD, expression, and increases caspase-8 and -3 activities in ovariectomy female mouse cortex, which are significantly attenuated by estradiol; Mus musculus [Jia 2009]
- caspase-8 is possibly involved in the apoptotic cell death in batch and fed-batch cultures of CHO cells; Cricetulus griseus [Yun 2007]
- caspase-8 occupies an essential and apical position in the fas signaling pathway and suggests that caspase-8 may participate broadly in multiple apoptotic pathways; Homo sapiens [Juo 1998]
- caspase-8 participates in regulation of the cellular response to infection and injury. It does so by affecting various cellular functions, including cell death, cell proliferation, and induction of inflammation; Mus musculus [Ben Moshe 2007]
- caspase-8 performs self-cleavage to give the processed active dimer. Within the caspase-8/FLIPL heterodimer, caspase-8 prefers to process FLIPL over itself; Mus musculus, Homo sapiens [van Raam 2012]
- caspase-8, an initiator caspase, is not involved in MDA-MB-231 apoptotic cell death, overview. Caspase-8 is activated when procaspase-8 is cleaved subsequently from the recruitment of Fas associated protein with death domain, FADD, to the death-effector domain site of procaspase-8 during the oligomerization of death receptor and its ligand; Homo sapiens [Cheah 2009]
- caspase-8L acts as an inhibitor of caspase-8 by interfering with the binding of caspase-8 to FADD, i.e. Fas-associated protein with death domain, and is involved in the regulation of Fas-mediated apoptosis; Homo sapiens [Himeji 2002]
- caspases 3, 8 and 9 are essential to rhein-induced apoptosis, inhibitors of caspases 3, 8 and 9 are efficiently blocked by rhein-induced apoptosis in TNF-alpha-treated human aortic smooth muscle cells, overview; Homo sapiens [Heo 2009]
- caspases are a family of aspartate-specific cysteine proteases responsible for the biochemical and morphological changes that occur during the execution phase of apoptosis, model of the intrinsic pathway: caspase-9, the apical caspase, directly processes and activates the effector caspases, caspase-3 and -7, and then active caspase-3, but not caspase-7, processes caspase-2 and -6, and subsequently the activated caspase-6 processes caspase-8 and -10. Caspase-9 but not -8 is required for etoposide-induced processing of caspase-2 and -6. Caspase processing pathways and regulation, overview; Homo sapiens [Inoue 2009]
- extrinsic and intrinsic apoptosis induced by equol in human breast cancer MDA-MB cells does not involve caspase-8 activation of receptor-mediated apoptosis, overview; Homo sapiens [Choi 2009]
- harmol activates caspase-8 to 334% and induces apoptosis by caspase-8 activation independently on Fas/Fas ligand interaction in human lung carcinoma H-596 cells, but not in H-596, H-226, and A-549 cells; Homo sapiens [Abe 2009]
- homocysteine-mediated EPC toxicity is due to apoptosis involving caspase-8, cytochrome c release, and caspase-3 activation, overview; Homo sapiens [Alam 2009]
- initial activation of caspase-8 causes degradation of glutaredoxin-1, resulting in S-glutathionylation of Fas at cysteine 294, which subsequently enhances binding of FasL, aggregation of Fas, accumulation of Fas in lipid rafts, DISC assembly, and further activation of caspases, causing a propagation of apoptotic cell death. activation of caspases is required for degradation of glutaredoxin-1 and S-glutathionylation of Fas, engagement of Fas causes a rapid activation of caspase-8. Overexpression of Grx1 prevents increases in S-glutathionylation of Fas and attenuates caspase activation and apoptosis in response to receptor ligation. Cleaved caspase-8 and -3 demonstrate an association between active caspases and Grx1 in cells after ligation of Fas, whereas in control cells, these associations are not observed, regulation, overview; Homo sapiens [Anathy 2009]
- initiator enzyme in apoptosis; Homo sapiens [Blanchard 1999]
- interferon regulatory factor 5, IRF-5, promotes apoptosis upon signaling through tumor necrosis factor-related apoptosis-inducing ligand, TRAIL, death receptors, DR. IRF-5 is involved in DR signaling upstream of caspase-8 and induces caspase-8 activation, mechanisms, overview; Homo sapiens [Hu 2009]
- involvement of lipid raft aggregates containing recruited Fas/CD95 death receptor, Fas-associated death domain-containing protein, FADD, and procaspase-8 in the induction of apoptosis in human T-cell leukemia Jurkat cells by the antitumor drug edelfosine. Specific inhibition of caspase-8 prevents the apoptotic response triggered by edelfosine; Homo sapiens [Gajate 2009]
- mRNA and protein level of caspase-8 is closely related to cell apoptosis by a death ligand/receptor-dependent apoptosis pathway, increased by L-carnitine treatment, overview; Mus musculus [Fan 2009]
- methotrexate-induced apoptosis does not involve activation of caspase-8, but of caspase-9, overview. Caspase-8 is recruited to an apoptosis-inducing signaling complex when apoptotic receptors are oligomerized after binding of specific ligands. Active caspase-8 can either act directly on downstream executioner caspases, or indirectly on mitochondria; Homo sapiens [Chen 2009b]
- netrin-1 siRNA-induced H-358 cell death is mediated by caspase-3 and -9 activities, but not by caspase-8 activity; Homo sapiens [Delloye-Bourgeois 2009]
- preferential recruitment of procaspase-8L by the BAP31 complex at the endoplasmic reticulum suggests an additional pathway for regulating initiator caspase-8 during apoptosis; Homo sapiens [Breckenridge 2002]

References:
[Boldin 1996] Boldin, M.P.; Goncharov, T.M.; Goltsev, Y.V.; Wallach, D. Involvement of MACH, a novel MORT1/FADD-interacting protease, in Fas/APO-1- and TNF receptor-induced cell death (1996), Cell, 85, 803-815.
[Fernandes-Alnemri 1996] Fernandes-Alnemri, T.; Armstrong, R.C.; Krebs, J.F.; Srinivasula, S.M.; Wang, L.; Bullrich, F.; Fritz, L.C.; Trapani, J.A.; Tomaselli, K.J.; Litwack, G.; Alnemri, E.S. In vitro activation of CPP32 and Mch3 by Mch4, a novel human apoptotic cysteine protease containing two FADD-like domains (1996), Proc. Natl. Acad. Sci. USA, 93, 7464-7469.
[Himeji 2002] Himeji, D.; Horiuchi, T.; Tsukamoto, H.; Hayashi, K.; Watanabe, T.; Harada, M. Characterization of caspase-8L: a novel isoform of caspase-8 that behaves as an inhibitor of the caspase cascade (2002), Blood, 99, 4070-4078.
[Muzio 1997] Muzio, M.; Salvesen, G.S.; Dixit, V.M. FLICE induced apoptosis in a cell-free system. Cleavage of caspase zymogens (1997), J. Biol. Chem., 272, 2952-2956.
[Ng 1997] Ng, F.W.H.; Nguyen, M.; Kwan, T.; Branton, P.E.; Nicholson, D.W.; Cromlish, J.A.; Shore, G.C. p28 Bap31, a Bcl-2/Bcl-XL- and procaspase-8-associated protein in the endoplasmic reticulum (1997), J. Cell Biol., 139, 327-338.
[Blanchard 1999] Blanchard, H.; Kodandapani, L.; Mittl, P.R.E.; Di Marco, S.; Krebs, J.F.; Wu, J.C.; Tomaselli, K.J.; Gruetter, M.G. The three-dimensional structure of caspase-8: an initiator enzyme in apoptosis (1999), Structure, 7, 1125-1133.
[Sakamaki 1998] Sakamaki, K.; Tsukumo, S.I.; Yonehara, S. Molecular cloning and characterization of mouse caspase-8 (1998), Eur. J. Biochem., 253, 399-405.
[Blanchard 2000] Blanchard, H.; Donepudi, M.; Tschopp, M.; Kodandapani, L.; Wu, J.C.; Grutter, M.G. Caspase-8 specificity probed at subsite S(4): crystal structure of the caspase-8-Z-DEVD-CHO complex (2000), J. Mol. Biol., 302, 9-16.
[Watt 1999] Watt, W.; Koeplinger, K.A.; Mildner, A.M.; Heinrikson, R.L.; Tomasselli, A.G.; Watenpaugh, K.D. The atomic-resolution structure of human caspase-8, a key activator of apoptosis (1999), Structure Fold. Des., 7, 1135-1143.
[Muzio 1996] Muzio, M.; Chinnaiyan, A.M.; Kischkel, F.C.; O`Rourke, K.; et al. FLICE, a novel FADD-homologous ICE/CED-3-like protease, is recruited to the CD95 (Fas/APO-1) death-inducing signaling complex (1996), Cell, 85, 817-827.
[Medema 1997] Medema, J.P.; Scaffidi, C.; Kischkel, F.C.; Shevchenko, A.; Mann, M.; Krammer, P.H.; Peter, M.E. FLICE is activated by association with the CD95 death-inducing signaling complex (DISC) (1997), EMBO J., 16, 2794-2804.
[Breckenridge 2002] Breckenridge, D.G.; Nguyen, M.; Kuppig, S.; Reth, M.; Shore, G.C. The procaspase-8 isoform, procaspase-8L, recruited to the BAP31 complex at the endoplasmic reticulum (2002), Proc. Natl. Acad. Sci. USA, 99, 4331-4336.
[Chun 2002] Chun, H.J.; Zheng, L.; Ahman, M.; Wang, J.; Speirs, C.K.; Siegel, R.M.; Dale, J.K.; Puck, J.; Davis, J.; Hall, C.G.; Skoda-Smith, S.; Atkinson, T.P.; Straus, S.E.; Lenardo, M.J. Pleiotrophic defects in lamphocyte activation caused by caspase-8 mutations lead to human immunodeficiency (2002), Nature, 419, 395-399.
[Juo 1998] Juo, P.; Kuo, C.J.; Yuan, J.; Blenis, J. Essential requiremnt for caspase-8/FLICE in the initiation of the Fas-induced apoptotic cascade (1998), Curr. Biol., 8, 1001-1008.
[Boatright 2004] Boatright, K.M.; Deis, C.; Denault, J.B.; Sutherlin, D.P.; Salvesen, G.S. Activiation of caspases-8 and -10 by FLIP L (2004), Biochem. J., 382, 651-657.
[Benoit 2004] Benoit, V.; Chariot, A.; Delacroix, L.; Deregowski, V.; Jacobs, N.; Merville, M.P.; Bours, V. Caspase-8-dependent HER-2 cleavage in response to tumor necrosis factor alpha stimulation is counteracted by nuclear factor kappaB through c-FLIP-L expression (2004), Cancer Res., 64, 2684-2691.
[Afshar 2006] Afshar, G.; Jelluma, N.; Yang, X.; Basila, D.; Arvold, N.D.; Karlsson, A.; Yount, G.L.; Dansen, T.B.; Koller, E.; Haas-Kogan, D.A. Radiation-induced caspase-8 mediates p53-independent apoptosis in glioma cells (2006), Cancer Res., 66, 4223-4232.
[Helfer 2006] Helfer, B.; Boswell, B.C.; Finlay, D.; Cipres, A.; Vuori, K.; Bong Kang, T.; Wallach, D.; Dorfleutner, A.; Lahti, J.M.; Flynn, D.C.; Frisch, S.M. Caspase-8 promotes cell motility and calpain activity under nonapoptotic conditions (2006), Cancer Res., 66, 4273-4278.
[Bidere 2006] Bidere, N.; Snow, A.L.; Sakai, K.; Zheng, L.; Lenardo, M.J. Caspase-8 Regulation by Direct Interaction with TRAF6 in T Cell Receptor-Induced NF-kappaB Activation (2006), Curr. Biol., 16, 1666-1671.
[Zhu 2006] Zhu, J.; Liu, M.; Kennedy, R.H.; Liu, S.J. TNF-alpha-induced impairment of mitochondrial integrity and apoptosis mediated by caspase-8 in adult ventricular myocytes (2006), Cytokine, 34, 96-105.
[Su 2006] Su, C.L.; Huang, L.L.; Huang, L.M.; Lee, J.C.; Lin, C.N.; Won, S.J. Caspase-8 acts as a key upstream executor of mitochondria during justicidin A-induced apoptosis in human hepatoma cells (2006), FEBS Lett., 580, 3185-3191.
[Jenkins 2004] Jenkins, C.E.; Swiatoniowski, A.; Issekutz, A.C.; Lin, T.J. Pseudomonas aeruginosa exotoxin A induces human mast cell apoptosis by a caspase-8 and -3-dependent mechanism (2004), J. Biol. Chem., 279, 37201-37207.
[Liedtke 2006] Liedtke, C.; Groeger, N.; Manns, M.P.; Trautwein, C. Interferon-alpha enhances TRAIL-mediated apoptosis by up-regulating caspase-8 transcription in human hepatoma cells (2006), J. Hepatol., 44, 342-349.
[Dohrman 2005] Dohrman, A.; Kataoka, T.; Cuenin, S.; Russell, J.Q.; Tschopp, J.; Budd, R.C. Cellular FLIP (long form) regulates CD8+ T cell activation through caspase-8-dependent NF-kappa B activation (2005), J. Immunol., 174, 5270-5278.
[Silva 2005] Silva, E.M.; Guillermo, L.V.; Ribeiro-Gomes, F.L.; De Meis, J.; Pereira, R.M.; Wu, Z.; Calegari-Silva, T.C.; Seabra, S.H.; Lopes, U.G.; Siegel, R.M.; Dosreis, G.A.; Lopes, M.F. Caspase-8 activity prevents type 2 cytokine responses and is required for protective T cell-mediated immunity against Trypanosoma cruzi infection (2005), J. Immunol., 174, 6314-6321.
[Beisner 2005] Beisner, D.R.; Chen, I.L.; Kolla, R.V.; Hoffmann, A.; Hedrick, S.M. Cutting edge: innate immunity conferred by B cells is regulated by caspase-8 (2005), J. Immunol., 175, 3469-3473.
[Takahashi 2006] Takahashi, K.; Kawai, T.; Kumar, H.; Sato, S.; Yonehara, S.; Akira, S. Roles of caspase-8 and caspase-10 in innate immune responses to double-stranded RNA (2006), J. Immunol., 176, 4520-4524.
[Fischer 2006] Fischer, U.; Stroh, C.; Schulze-Osthoff, K. Unique and overlapping substrate specificities of caspase-8 and caspase-10 (2006), Oncogene, 25, 152-159.
[Kanehara 2005] Kanehara, I.; Nakata, B.; Hirakawa, K. Caspase-8 is scarcely silenced and its activity is well correlated with the anticancer effect of tumor necrosis factor-related apoptosis-inducing ligand in gastric cancer cells (2005), Oncol. Rep., 14, 1249-1253.
[Yu 2004] Yu, L.; Alva, A.; Su, H.; Dutt, P.; Freundt, E.; Welsh, S.; Baehrecke, E.H.; Lenardo, M.J. Regulation of an ATG7-beclin 1 program of autophagic cell death by caspase-8 (2004), Science, 304, 1500-1502.
[Papandile 2004] Papandile, A.; Tyas, D.; OMalley, D.M.; Warner, C.M. Analysis of caspase-3, caspase-8 and caspase-9 enzymatic activities in mouse oocytes and zygotes (2004), Zygote, 12, 57-64.
[Qi 2007] Qi, W.; Wu, H.; Yang, L.; Boyd, D.D.; Wang, Z. A novel function of caspase-8 in the regulation of androgen-receptor-driven gene expression (2007), EMBO J., 26, 65-75.
[Ben Moshe 2007] Ben Moshe, T.; Barash, H.; Kang, T.B.; Kim, J.C.; Kovalenko, A.; Gross, E.; Schuchmann, M.; Abramovitch, R.; Galun, E.; Wallach, D. Role of caspase-8 in hepatocyte response to infection and injury in mice (2007), Hepatology, 45, 1014-1024.
[Lemmers 2007] Lemmers, B.; Salmena, L.; Bidere, N.; Su, H.; Matysiak-Zablocki, E.; Murakami, K.; Ohashi, P.S.; Jurisicova, A.; Lenardo, M.; Hakem, R.; Hakem, A. Essential role for caspase-8 in Toll-like receptors and NFkappaB signaling (2007), J. Biol. Chem., 282, 7416-7423.
[Reinehr 2008] Reinehr, R.; Sommerfeld, A.; Keitel, V.; Grether-Beck, S.; Hauessinger, D. Amplification of CD95 activation by caspase 8-induced endosomal acidification in rat hepatocytes (2008), J. Biol. Chem., 283, 2211-2222.
[Lehnardt 2007] Lehnardt, S.; Wennekamp, J.; Freyer, D.; Liedtke, C.; Krueger, C.; Nitsch, R.; Bechmann, I.; Weber, J.R.; Henneke, P. TLR2 and caspase-8 are essential for group B Streptococcus-induced apoptosis in microglia (2007), J. Immunol., 179, 6134-6143.
[Yun 2007] Yun, C.Y.; Liu, S.; Lim, S.F.; Wang, T.; Chung, B.Y.; Jiat Teo, J.; Chuan, K.H.; Soon, A.S.; Goh, K.S.; Song, Z. Specific inhibition of caspase-8 and -9 in CHO cells enhances cell viability in batch and fed-batch cultures (2007), Metab. Eng., 9, 406-418.
[Fan 2009] Fan, J.P.; Kim, H.S.; Han, G.D. Induction of apoptosis by L-carnitine through regulation of two main pathways in Hepa1c1c 7 cells (2009), Amino Acids, 36, 365-372.
[Abe 2009] Abe, A.; Yamada, H. Harmol induces apoptosis by caspase-8 activation independently on Fas/Fas ligand interaction in human lung carcinoma H596 cells (2009), Anticancer Drugs, 20, 373-381.
[Cheah 2009] Cheah, Y.H.; Nordin, F.J.; Tee, T.T.; Azimahtol, H.L.; Abdullah, N.R.; Ismail, Z. Antiproliferative property and apoptotic effect of xanthorrhizol on MDA-MB-231 breast cancer cells (2009), Anticancer Res., 28, 3677-3689.
[Calafat 2009] Calafat, M.; Larocca, L.; Roca, V.; Hauk, V.; Pregi, N.; Nesse, A.; Perez Leiros, C. Vasoactive intestinal peptide inhibits tumor necrosis factor-alpha-induced apoptotic events in acinar cells from non-obese diabetic mice submandibular glands (2009), Arthritis Res. Ther., 11, R53.
[Artwohl 2009] Artwohl, M.; Lindenmair, A.; Roden, M.; Waldhaeusl, W.K.; Freudenthaler, A.; Klosner, G.; Ilhan, A.; Luger, A.; Baumgartner-Parzer, S.M. Fatty acids induce apoptosis in human smooth muscle cells depending on chain length, saturation, and duration of exposure (2009), Atherosclerosis, 202, 351-362.
[Beurel 2009] Beurel, E.; Blivet-Van Eggelpoel, M.J.; Kornprobst, M.; Moritz, S.; Delelo, R.; Paye, F.; Housset, C.; Desbois-Mouthon, C. Glycogen synthase kinase-3 inhibitors augment TRAIL-induced apoptotic death in human hepatoma cells (2009), Biochem. Pharmacol., 77, 54-65.
[Balsas 2009] Balsas, P.; Lopez-Royuela, N.; Galan-Malo, P.; Anel, A.; Marzo, I.; Naval, J. Cooperation between Apo2L/TRAIL and bortezomib in multiple myeloma apoptosis (2009), Biochem. Pharmacol., 77, 804-812.
[Carlucci 2009] Carlucci, F.; Marinello, E.; Tommassini, V.; Pisano, B.; Rosi, F.; Tabucchi, A. A 57-gene expression signature in B-cell chronic lymphocytic leukemia (2009), Biomed. Pharmacother., 63, 663-671.
[Bonofiglio 2009] Bonofiglio, D.; Gabriele, S.; Aquila, S.; Qi, H.; Belmonte, M.; Catalano, S.; Ando, S. Peroxisome proliferator-activated receptor gamma activates fas ligand gene promoter inducing apoptosis in human breast cancer cells (2009), Breast Cancer Res. Treat., 113, 423-434.
[Inoue 2009] Inoue, S.; Browne, G.; Melino, G.; Cohen, G.M. Ordering of caspases in cells undergoing apoptosis by the intrinsic pathway (2009), Cell Death Differ., 16, 1053-1061.
[Choi 2009] Choi, E.J.; Ahn, W.S.; Bae, S.M. Equol induces apoptosis through cytochrome c-mediated caspases cascade in human breast cancer MDA-MB-453 cells (2009), Chem. Biol. Interact., 177, 7-11.
[Chen 2009b] Chen, Y.X.; Lv, W.G.; Chen, H.Z.; Ye, F.; Xie, X. Methotrexate induces apoptosis of human choriocarcinoma cell line JAR via a mitochondrial pathway (2009), Eur. J. Obstet. Gynecol. Reprod. Biol., 143, 107-111.
[Fuccio 2009] Fuccio, C.; Luongo, C.; Capodanno, P.; Giordano, C.; Scafuro, M.A.; Siniscalco, D.; Lettieri, B.; Rossi, F.; Maione, S.; Berrino, L. A single subcutaneous injection of ozone prevents allodynia and decreases the over-expression of pro-inflammatory caspases in the orbito-frontal cortex of neuropathic mice (2009), Eur. J. Pharmacol., 603, 42-49.
[Jen 2009] Jen, C.Y.; Lin, C.Y.; Leu, S.F.; Huang, B.M. Cordycepin induced MA-10 mouse Leydig tumor cell apoptosis through caspase-9 pathway (2009), Evid. Based. Complement Alternat. Med., 2009, 1-10.
[Jia 2009] Jia, J.; Guan, D.; Zhu, W.; Alkayed, N.J.; Wang, M.M.; Hua, Z.; Xu, Y. Estrogen inhibits Fas-mediated apoptosis in experimental stroke (2009), Exp. Neurol., 215, 48-52.
[French 2009] French, C.J.; Spees, J.L.; Zaman, A.K.; Taatjes, D.J.; Sobel, B.E. The magnitude and temporal dependence of apoptosis early after myocardial ischemia with or without reperfusion (2009), FASEB J., 23, 1177-1185.
[Chen 2009c] Chen, N.; Gong, J.; Chen, X.; Meng, W.; Huang, Y.; Zhao, F.; Wang, L.; Zhou, Q. Caspases and inhibitor of apoptosis proteins in cutaneous and mucosal melanoma: expression profile and clinicopathologic significance (2009), Hum. Pathol., 40, 950-956.
[Jin 2009] Jin, D.; Ojcius, D.M.; Sun, D.; Dong, H.; Luo, Y.; Mao, Y.; Yan, J. Leptospira interrogans induces apoptosis in macrophages via caspase-8- and caspase-3-dependent pathways (2009), Infect. Immun., 77, 799-809.
[Albrecht 2009] Albrecht, E.A.; Sarma, J.V.; Ward, P.A. Activation by C5a of endothelial cell caspase 8 and cFLIP (2009), Inflamm. Res., 58, 30-37.
[Hu 2009] Hu, G.; Barnes, B.J. IRF-5 is a mediator of the death receptor-induced apoptotic signaling pathway (2009), J. Biol. Chem., 284, 2767-2777.
[Kadohara 2009] Kadohara, K.; Nagumo, M.; Asami, S.; Tsukumo, Y.; Sugimoto, H.; Igarashi, M.; Nagai, K.; Kataoka, T. Caspase-8 mediates mitochondrial release of pro-apoptotic proteins in a manner independent of its proteolytic activity in apoptosis induced by the protein synthesis inhibitor acetoxycycloheximide in human leukemia Jurkat cells (2009), J. Biol. Chem., 284, 5478-5487.
[Anathy 2009] Anathy, V.; Aesif, S.W.; Guala, A.S.; Havermans, M.; Reynaert, N.L.; Ho, Y.S.; Budd, R.C.; Janssen-Heininger, Y.M. Redox amplification of apoptosis by caspase-dependent cleavage of glutaredoxin 1 and S-glutathionylation of Fas (2009), J. Cell Biol., 184, 241-252.
[Alam 2009] Alam, M.M.; Mohammad, A.A.; Shuaib, U.; Wang, C.; Ghani, U.; Schwindt, B.; Todd, K.G.; Shuaib, A. Homocysteine reduces endothelial progenitor cells in stroke patients through apoptosis (2009), J. Cereb. Blood Flow Metab., 29, 157-165.
[An 2009] An, J.; Li, P.; Li, J.; Dietz, R.; Donath, S. ARC is a critical cardiomyocyte survival switch in doxorubicin cardiotoxicity (2009), J. Mol. Med., 87, 401-410.
[Delloye-Bourgeois 2009] Delloye-Bourgeois, C.; Brambilla, E.; Coissieux, M.M.; Guenebeaud, C.; Pedeux, R.; Firlej, V.; Cabon, F.; Brambilla, C.; Mehlen, P.; Bernet, A. Interference with netrin-1 and tumor cell death in non-small cell lung cancer (2009), J. Natl. Cancer Inst., 101, 237-247.
[Ho 2009] Ho, C.C.; Rideout, H.J.; Ribe, E.; Troy, C.M.; Dauer, W.T. The Parkinson disease protein leucine-rich repeat kinase 2 transduces death signals via Fas-associated protein with death domain and caspase-8 in a cellular model of neurodegeneration (2009), J. Neurosci., 29, 1011-1016.
[Heo 2009] Heo, S.K.; Yun, H.J.; Park, W.H.; Park, S.D. Rhein inhibits TNF-alpha-induced human aortic smooth muscle cell proliferation via mitochondrial-dependent apoptosis (2009), J. Vasc. Res., 46, 375-386.
[Gupta 2009] Gupta, S.; Agrawal, S.; Gollapudi, S. Differential effect of human herpesvirus 6A on cell division and apoptosis among naive and central and effector memory CD4+ and CD8+ T-cell subsets (2009), J. Virol., 83, 5442-5450.
[Chen 2009d] Chen, Y.W.; Lin, G.J.; Chia, W.T.; Lin, C.K.; Chuang, Y.P.; Sytwu, H.K. Triptolide exerts anti-tumor effect on oral cancer and KB cells in vitro and in vivo (2009), Oral Oncol., 45, 562-568.
[Kamimatsuse 2009] Kamimatsuse, A.; Matsuura, K.; Moriya, S.; Fukuba, I.; Yamaoka, H.; Fukuda, E.; Kamei, N.; Hiyama, K.; Sueda, T.; Hiyama, E. Detection of CpG island hypermethylation of caspase-8 in neuroblastoma using an oligonucleotide array (2009), Pediatr. Blood Cancer, 52, 777-783.
[Gajate 2009] Gajate, C.; Gonzalez-Camacho, F.; Mollinedo, F. Involvement of raft aggregates enriched in Fas/CD95 death-inducing signaling complex in the antileukemic action of edelfosine in Jurkat cells (2009), PLoS ONE, 4, e5044.
[Garcia 2009] Garcia, S.; Mera, A.; Gomez-Reino, J.J.; Conde, C. Poly(ADP-ribose) polymerase suppression protects rheumatoid synovial fibroblasts from Fas-induced apoptosis (2009), Rheumatology, 48, 483-489.
[Bidle 2010] Bidle, K.A.; Haramaty, L.; Baggett, N.; Nannen, J.; Bidle, K.D. Tantalizing evidence for caspase-like protein expression and activity in the cellular stress response of Archaea (2010), Environ. Microbiol., 12, 1161-1172.
[Bai 2010a] Bai, J.; Meng, Z. Expression of caspase and apoptotic signal pathway induced by sulfur dioxide (2010), Environ. Mol. Mutagen., 51, 112-122.
[Binet 2010] Binet, F.; Chiasson, S.; Girard, D. Arsenic trioxide induces endoplasmic reticulum stress-related events in neutrophils (2010), Int. Immunopharmacol., 10, 508-512.
[Aguzzi 2010] Aguzzi, M.S.; Fortugno, P.; Giampietri, C.; Ragone, G.; Capogrossi, M.C.; Facchiano, A. Intracellular targets of RGDS peptide in melanoma cells (2010), Mol. Cancer, 9, 84.
[Bijangi-Vishehsaraei 2010] Bijangi-Vishehsaraei, K.; Saadatzadeh, M.R.; Huang, S.; Murphy, M.P.; Safa, A.R. 4-(4-Chloro-2-methylphenoxy)-N-hydroxybutanamide (CMH) targets mRNA of the c-FLIP variants and induces apoptosis in MCF-7 human breast cancer cells (2010), Mol. Cell. Biochem., 342, 133-142.
[van Raam 2012] van Raam, B.J.; Salvesen, G.S. Proliferative versus apoptotic functions of caspase-8 hetero or homo: the caspase-8 dimer controls cell fate (2012), Biochim. Biophys. Acta, 1824, 113-122.
[Edelmann 2011] Edelmann, B.; Bertsch, U.; Tchikov, V.; Winoto-Morbach, S.; Perrotta, C.; Jakob, M.; Adam-Klages, S.; Kabelitz, D.; Schuetze, S. Caspase-8 and caspase-7 sequentially mediate proteolytic activation of acid sphingomyelinase in TNF-R1 receptosomes (2011), EMBO J., 30, 379-394.
[Guicciardi 2011] Guicciardi, M.E.; Mott, J.L.; Bronk, S.F.; Kurita, S.; Fingas, C.D.; Gores, G.J. Cellular inhibitor of apoptosis 1 (cIAP-1) degradation by caspase 8 during TNF-related apoptosis-inducing ligand (TRAIL)-induced apoptosis (2011), Exp. Cell Res., 317, 107-116.
[Oral 2012] Oral, O.; Oz-Arslan, D.; Itah, Z.; Naghavi, A.; Deveci, R.; Karacali, S.; Gozuacik, D. Cleavage of Atg3 protein by caspase-8 regulates autophagy during receptor-activated cell death (2012), Apoptosis, 17, 810-820.
[Ahmad 2014] Ahmad, K.; Khan, S.; Adil, M.; Saeed, M.; Srivastava, A.K. Structure based molecular inhibition of Caspase-8 for treatment of multi-neurodegenerative diseases using known natural compounds (2014), Bioinformation, 10, 191-195.
[Cuda 2014] Cuda, C.M.; Misharin, A.V.; Gierut, A.K.; Saber, R.; Haines, G.K.; Hutcheson, J.; Hedrick, S.M.; Mohan, C.; Budinger, G.S.; Stehlik, C.; Perlman, H. Caspase-8 acts as a molecular rheostat to limit RIPK1- and MyD88-mediated dendritic cell activation (2014), J. Immunol., 192, 5548-5560.
[Shen 2015] Shen, C.; Yue, H.; Pei, J.; Guo, X.; Wang, T.; Quan, J.M. Crystal structure of the death effector domains of caspase-8 (2015), Biochem. Biophys. Res. Commun., 463, 297-302 .
[Park 2019] Park, H.H. Molecular basis of dimerization of initiator caspase was revealed by crystal structure of caspase-8 pro-domain (2019), Cell Death Differ., 26, 1213-1220 .
[Horn 2017] Horn, S.; Hughes, M.A.; Schilling, R.; Sticht, C.; Tenev, T.; Ploesser, M.; Meier, P.; Sprick, M.R.; MacFarlane, M.; Leverkus, M. Caspase-10 negatively regulates caspase-8-mediated cell death, switching the response to CD95L in favor of NF-kappaB activation and cell survival (2017), Cell Rep., 19, 785-797 .
[Saavedra 2019] Saavedra, E.; Del Rosario, H.; Brouard, I.; Quintana, J.; Estevez, F. 6-Benzyloxy-4-bromo-2-hydroxychalcone is cytotoxic against human leukaemia cells and induces caspase-8- and reactive oxygen species-dependent apoptosis (2019), Chem. Biol. Interact., 298, 137-145 .
[Carrillo 2016] Carrillo, I.; Droguett, D.; Castillo, C.; Liempi, A.; Munoz, L.; Maya, J.D.; Galanti, N.; Kemmerling, U. Caspase-8 activity is part of the BeWo trophoblast cell defense mechanisms against Trypanosoma cruzi infection (2016), Exp. Parasitol., 168, 9-15 .
[Wei 2015] Wei, X.; Li, Q.; Han, Z.; Lin, D.; Yu, P. Differences in caspase-8 and -9 activity and sperm motility in infertile males of Li nationality in China (2015), Int. J. Clin. Exp. Med., 8, 4721-4726 .
[Huang 2016] Huang, K.; Zhang, J.; ONeill, K.L.; Gurumurthy, C.B.; Quadros, R.M.; Tu, Y.; Luo, X. Cleavage by caspase 8 and mitochondrial membrane association activate the BH3-only protein Bid during TRAIL-induced apoptosis (2016), J. Biol. Chem., 291, 11843-11851 .
[Angelis 2015] Angelis, D.; Fontanez Nieves, T.D.; Delivoria-Papadopoulos, M. Temporal changes in caspase-1 and caspase-8 activities following brain hypoxia with and without Src kinase inhibition in a piglet animal model (2015), Neurochem. Res., 40, 2270-2279 .